Curated chemical-gene interactions, Comparative Toxicogenomics Database
Organism: Danio rerio

Effects on cell and tissue processes:
- [Arsenic affects lipid metabolic process] which results in increased abundance of the compound, in Intestines (PMID 39603049)
- [Polystyrenes results in increased abundance of Microplastics analog] inhibits the reaction [[Arsenic affects lipid metabolic process] which results in increased abundance of the compound], in Intestines (PMID 39603049)

Compound: ganosporeric acid A (MeSH C071822)
